Text mining of the figure suggests these Homo sapiens genes: NF1, RAC1, MTOR, FOSL1
Text mining of the figure suggests these Mus musculus genes: Nf1, ras, Rac1, Mtor, Fosl1

Caption: A consequence of NF1 loss of function in cancer: NF1 deficiency prevents inactivation of Ras through GTP hydrolysis and leads to upregulation of Ras signalling. It is associated with increased tumour proliferation, EMT, invasion, cell motility, and therapy resistance. Moreover, the hyperphosphorylation of LIMK1 in Ras- or LIMK2 in a ROCK-dependent manner results in the activation of cofilin pathways, which leads to changes in actin cytoskeleton and cell motility. The inability of the C-terminal domain of neurofibromin to bind to focal adhesion kinase and syndecan-2 induces cell detachment and might facilitate the epithelial to mesenchymal transition. This process is supported by the upregulation of FOSL1 and increased secretion of chitinase-3-like protein 1 (CHI3L1). Loss of NF1 changes also the tumour microenvironment and angiogenesis by the enhanced secretion of platelet-derived growth factor AA (PDGF-AA) and interleukin-8 (IL-8). In patients with NF1, the somatic NF1 hit accompanies a germline mutation (NF1 -/-), which corresponds to a complete loss of function of neurofibromin, a classical tumour suppressor. In non-NF1-associated NF1-altered GBM, the somatic NF1 hit accompanies other primary genetic alterations that might act similar, e.g., affect the MAPK pathway. Created with BioRender (ZE2345L4TH, 24 October 2021).
Paper: Neurofibromatosis Type 1 Gene Alterations Define Specific Features of a Subset of Glioblastomas. Maximilian Scheer, et al. Int J Mol Sci. 2022 Jan;23(1):352. PMC8745708, F4
Pathway figure: Neurofibromatosis Type 1 Gene Alterations Define Specific Features of a Subset of Glioblastomas
